CTP biosynthesis via de novo pathway in Saccharomyces cerevisiae (strain YJM789) (Baker's yeast)

Class: Pyrimidine metabolism

Sub-pathway: CTP from UDP
Step 2 of 2: CTP synthase 2, gene URA8, UniProt A6ZQ59, EC 6.3.4.2
  UTP + L-glutamine + ATP + H2O = CTP + L-glutamate + ADP + phosphate + 2 H(+) [RHEA:26426]
  Cofactors: Mg(2+)
  Regulation: Activated by GTP. Subject to allosteric product inhibition by CTP. Inhibited by p-chloromercuriphenylsulfonic acid, N-ethylmaleimide and cyclopentenylcytosine (CPEC) (By similarity).
  Location: Cytoplasm
